Regulon: PurR regulon
Organism: Lactobacillus fermentum IFO 3956
Source: RegPrecise 3
Regulator type: Transcription factor
Regulation mode: repressor
Size: 16 genes in 5 operons
Method: comparative genomics reconstruction; positions are relative to the first gene's start codon
Biological process: Purine metabolism
Effector: 5-phosphoribosyl 1-pyrophosphate
Regulator family: PurR
Regulator locus tag: LAF_0194
Regulog: PurR - Lactobacillaceae

Regulated operons:
Operon purC-purS-purQ-purL-purF-purM-purN-purH
  Site: AAACACGAACATT at -155 (score 5.6)
  purC (LAF_0124): Phosphoribosylaminoimidazole-succinocarboxamide synthase (EC 6.3.2.6)
  purS (LAF_0125): Phosphoribosylformylglycinamidine synthase, PurS subunit (EC 6.3.5.3)
  purQ (LAF_0126): Phosphoribosylformylglycinamidine synthase, glutamine amidotransferase subunit (EC 6.3.5.3)
  purL (LAF_0127): Phosphoribosylformylglycinamidine synthase, synthetase subunit (EC 6.3.5.3)
  purF (LAF_0128): Amidophosphoribosyltransferase (EC 2.4.2.14)
  purM (LAF_0129): Phosphoribosylformylglycinamidine cyclo-ligase (EC 6.3.3.1)
  purN (LAF_0130): Phosphoribosylglycinamide formyltransferase (EC 2.1.2.2)
  purH (LAF_0131): IMP cyclohydrolase (EC 3.5.4.10) / Phosphoribosylaminoimidazolecarboxamide formyltransferase (EC 2.1.2.3)
Operon purA
  Site: AAAACCGAACAAT at -123 (score 5.3)
  purA (LAF_0044): Adenylosuccinate synthetase (EC 6.3.4.4)
Operon purE-purK-purB
  Site: AAATCCGAACAAT at -106 (score 5.2)
  purE (LAF_0118): Phosphoribosylaminoimidazole carboxylase catalytic subunit (EC 4.1.1.21)
  purK (LAF_0119): Phosphoribosylaminoimidazole carboxylase ATPase subunit (EC 4.1.1.21)
  purB (LAF_0120): Adenylosuccinate lyase (EC 4.3.2.2)
Operon pbuG
  Site: AAAGCCGAATATT at -67 (score 4.3)
  pbuG (LAF_1806): Guanine/hypoxanthine permease
Operon purR-glmU-prsA
  Site: AAAGACGAACAAT at -98 (score 5.2)
  purR (LAF_0194): Purine metabolism transcriptional regulator PurR, PurR family
  glmU (LAF_0195): N-acetylglucosamine-1-phosphate uridyltransferase (EC 2.7.7.23) / Glucosamine-1-phosphate N-acetyltransferase (EC 2.3.1.157)
  prsA (LAF_0196): Ribose-phosphate pyrophosphokinase (EC 2.7.6.1)
